Enriched KEGG pathways generated by ClueGO and Cluepedia
miRFA: an automated pipeline for microRNA functional analysis with correlation support from TCGA and TCPA expression data in pancreatic cancer. Emmy Borgmästars, et al. BMC Bioinformatics. 2019;20:393. PMC6636046, Fig. 7

Enriched KEGG pathways generated by ClueGO and Cluepedia. Networks were generated separately for (a) negatively correlated (PCC ≤ −0.4) and (b) positively correlated (PCC > 0.4) targets. The size of the nodes corresponds to the significance of the KEGG pathway

Candidate Homo sapiens genes, from OCR of the figure and alias matching: ARPC2, SLC44A2, SLC44A1, CD80, SDC4, HLA-E, AKAP13, VCL, CGAS, EGFR, CTNNB1, RNASEL, PPARG, HHIP, AREG, NOTCH2, NRAS, CBLB, GNG2, GNAO1, GABRB3, GDPD1, GNAS, PLA2G12A, EML4
